CMP-3-deoxy-D-manno-octulosonate biosynthesis in Leptospira borgpetersenii serovar Hardjo-bovis (strain JB197)

Class: Nucleotide-sugar biosynthesis

Sub-pathway: CMP-3-deoxy-D-manno-octulosonate from 3-deoxy-D-manno-octulosonate and CTP
Step 1 of 1: 3-deoxy-manno-octulosonate cytidylyltransferase, gene kdsB (LBJ_0338), UniProt Q04VK9, EC 2.7.7.38
  3-deoxy-alpha-D-manno-oct-2-ulosonate + CTP = CMP-3-deoxy-beta-D-manno-octulosonate + diphosphate [RHEA:23448]
  Location: Cytoplasm
  Function: Activates KDO (a required 8-carbon sugar) for incorporation into bacterial lipopolysaccharide in Gram-negative bacteria.
  Evidence for the pathway: by sequence model
